Beta2 adrenergic receptor signaling pathway

Organism: multiple species (generic pathway)
Source: PANTHER Pathway P04378

No pathway definition

Outcomes:
- Relaxation of Bronchial Air Passage: activators (+): Ca2+

Steps (the source gives no order; links and order are inferred where one step's product is used by another):

Step 1. Transport
Inputs: Epinephrine [synaptic vesicle]
Outputs: Epinephrine
Activators (+): SNARE COMPLEX [synaptic vesicle]
Followed by: step 2

Step 2. Heterodimer association
Inputs: Epinephrine + Complex (GDP/G-Protein/_brBetasub_1) [cytosol]
Outputs: Complex (GDP/G-Protein/_brBetasub_2/Epinephrine) [cytosol]
Regulated by: salbutamol (Ventolin)
Where:
  Complex (GDP/G-Protein/_brBetasub_1) = complex of Beta2, GDP, G-Protein
  Beta2: family of Homo sapiens ADRB2; Bos taurus ADRB2; Macaca mulatta ADRB2; Mus musculus Adrb2; Pan troglodytes ADRB2; Rattus norvegicus Adrb2
  G-Protein: family of Homo sapiens GNB2, GNG3, GNB3, GNB4, GNAL, GNG10, GNG2, GNG12, GNG7, GNGT2, GNG8, GNB1, GNG5, GNG4, GNB5; Anopheles gambiae 1277119, 1276580, 1281667, AGAP005911, AGAP005912; Arabidopsis thaliana GB1; Aspergillus nidulans FGSC A4 sfaD; Bos taurus GNG8, GNB1, GNG10, GNG5, GNB3, GNG3, GNG12, GNG4, GNGT2, GNG7, GNB4, GNG2, GNB2; Branchiostoma floridae LOC118430472; Caenorhabditis elegans gpb-1, gpb-2, gsa-1; Canis lupus familiaris GNB4, GNG8, A0A8I3PWP4, GNG3, GNB1, LOC119877015; Cryptococcus deneoformans JEC21 CND03830; Danio rerio gng5, gnb4a, gng3, gngt2a, gnal, gnb5a, gnb5b, gnb3a, gnb1b, gng7, gnb1a, gnb3b; Dictyostelium discoideum gpbA; Dictyostelium purpureum DICPUDRAFT_93216; Drosophila melanogaster Galphas, Gbeta76C, Gbeta5, Galphaf, Gbeta13F; Gallus gallus GNAL, GNB4, RCJMB04_22c19, GNB1, GNG5; Ixodes scapularis Gbeta13F; Macaca mulatta GNB3, GNB5, LOC694289, GNG4, GNB1, GNG5, GNG2, GNB4, GNG12, GNG7; Monodelphis domestica GNAL, A0A5F8HKY5, GNG12, GNB1, GNG4, GNB4, GNG3, A0A5F8GE23, GNG8, GNB3, GNG10; Mus musculus Gnas, Gng4, Gnb1, Gng3, Gng7, Gnal, Gngt2, Gnb4, Gng2, Gnb2, Gng10, Gnb3, Gng5, Gng12, Gnb5, Gng8; Neurospora crassa OR74A gnb-1; Ornithorhynchus anatinus GNAS, GNB4, GNG7, GNG5, GNG2, GNG4, GNB1; Pan troglodytes GNG4, GNB4, GNG12, GNG10, GNG5, GNB5, GNB2, GNB3, GNG3; Rattus norvegicus Gng7, Gng5, Gng12, Gng3, Gng8, Gnb2, Gnb3, Gnb1; Saccharomyces cerevisiae S288C STE4; Schizosaccharomyces pombe 972h- git5; Sclerotinia sclerotiorum 1980 UF-70 SS1G_03482; Xenopus tropicalis gng2, gng3, gng7
  Complex (GDP/G-Protein/_brBetasub_2/Epinephrine) = complex of Epinephrine, Beta2, GDP, G-Protein
Followed by: step 3

Step 3. Dissociation
Inputs: GTP + Complex (GDP/G-Protein/_brBetasub_2/Epinephrine)
Outputs: Complex (Beta2/Epinephrine) + Complex (GTP/G-Protein) {active} + GDP
Compartment: cytosol
Where:
  Complex (Beta2/Epinephrine) = complex of Epinephrine, Beta2
  Complex (GTP/G-Protein) {active} = complex of GTP, G-Protein
Followed by: step 4

Step 4. State transition
Inputs: AC
Outputs: AC {active}
Compartment: cytosol
Catalyst: Complex (GTP/G-Protein) {active}
Where:
  AC: family of Homo sapiens ADCY2, ADCY7; Bos taurus ADCY7, ADCY2; Macaca mulatta ADCY7, ADCY2; Monodelphis domestica ADCY2; Mus musculus Adcy7, Adcy2; Ornithorhynchus anatinus ADCY2; Pan troglodytes ADCY7; Rattus norvegicus Adcy7, Adcy2
Followed by: step 5

Step 5. State transition
Inputs: ATP
Outputs: cAMP
Compartment: cytosol
Catalyst: AC {active}
Followed by: step 6

Step 6. State transition
Inputs: PKA
Outputs: PKA {active}
Compartment: cytosol
Catalyst: cAMP
Where:
  PKA: family of Homo sapiens PRKAR2A, PRKACA, PRKX, PRKACB, PRKAR2B, PRKACG; Anopheles gambiae AGAP008039, AGAP001384, AGAP004940; Bos taurus PRKACB, PRKAR2A, PRKAR2B, PRKACA; Caenorhabditis elegans kin-1; Canis lupus familiaris PRKAR2A, PRKAR2B, PRKACA; Danio rerio prkacab, prkacbb; Dictyostelium discoideum pkaC; Drosophila melanogaster Pka-C1, Pka-C3, Pka-R2; Leishmania major LMJF_35_3960, PKAC1, LMJF_35_4010; Macaca mulatta PRKACB, PRKAR2B, PRKACG, PRKX, PRKACA, PRKAR2A; Monodelphis domestica PRKACA; Mus musculus Prkar2b, Prkar2a, Prkaca, Prkacb, Prkx; Pan troglodytes PRKY, PRKAR2B, PRKACG, PRKAR2A, PRKACB, PRKACA; Rattus norvegicus Prkx, Prkacb, Prkar2b, Prkar2a, Prkaca
Followed by: step 7, step 9

Step 7. State transition
Inputs: Ca2+ channel
Outputs: Ca2+ channel {active}
Compartment: cytosol
Activators (+): PKA {active}
Followed by: step 8

Step 8. Transport
Inputs: Ca2+
Outputs: Ca2+ [cytosol]
Activators (+): Ca2+ channel {active} [cytosol]

Step 9. State transition
Inputs: ER-type Ca2+ channel
Outputs: ER-type Ca2+ channel {active}
Compartment: sarcoplasmic reticulum
Activators (+): PKA {active} [cytosol]
Followed by: step 10

Step 10. Transport
Inputs: Ca2+ [sarcoplasmic reticulum]
Outputs: Ca2+ [cytosol]
Activators (+): ER-type Ca2+ channel {active} [sarcoplasmic reticulum]

Members (24): ADCY2, ADCY7, ADRB2, GNAL, GNB1, GNB2, GNB3, GNB4, GNB5, GNG10, GNG12, GNG2, GNG3, GNG4, GNG5, GNG7, GNG8, GNGT2, PRKACA, PRKACB, PRKACG, PRKAR2A, PRKAR2B, PRKX